Organism: Salmonella agona (strain SL483)

Member: Phosphoglycerol transferase I, gene mdoB (SeAg_B4862), UniProt B5F500, EC 2.7.8.20
  a phosphatidylglycerol + a membrane-derived-oligosaccharide D-glucose = a 1,2-diacyl-sn-glycerol + a membrane-derived-oligosaccharide 6-(glycerophospho)-D-glucose.
  Location: Cell inner membrane; Multi-pass membrane protein
  Evidence for the pathway: by sequence model
Member: Glucans biosynthesis protein C, gene mdoC (SeAg_B2040), UniProt B5F959, EC 2.1.-.-
  Location: Cell membrane; Multi-pass membrane protein
  Function: Necessary for the succinyl substitution of periplasmic glucans. Could catalyze the transfer of succinyl residues from the cytoplasmic side of the membrane to the nascent glucan backbones on the periplasmic side of the membrane.
  Evidence for the pathway: by sequence model

Pathway: osmoregulated periplasmic glucan (OPG) biosynthesis (glycan metabolism) in Salmonella agona (strain SL483).
